Pathway figure: Triggers and routes of B-cell development
Paper: The Role of Long-Lived Plasma Cells in Antibody-Mediated Rejection of Kidney Transplantation: An Update. Hua Su, et al. Kidney Dis (Basel). 2019 Oct;5(4):211-219. PMC6873015, F1
Text mining of the figure suggests these Homo sapiens genes: GC, ARHGEF1, NEUROD1, TUBB4B, B3GNT2, TH

Caption: Triggers and routes of B-cell development. Immature B cells derived from LSCs leave the bone marrow and differentiate into mature B1 and B2 cells, then plasma cells are developed via TI and (or) TD mechanisms. The former one is non-BCR or T-cell dependent. However, the TD pathway requires the assistance from activated CD4+ Th cells. First, following an extra-follicular response the SLPCs are generated. Next, some of the SLPCs reenter the B-cell follicle receiving the help of Th cell, forming a GC, and then migrate to the bone marrow becoming LLPCs. LSC, lymphoid stem cells; LLPC, long-lived plasma cell; TI, T cell-independent; TD, T cell-dependent; GC, germinal center; Th, T helper; SLPC; short-lived plasma cell.
